Pyruvate fermentation to lactate in Clostridium perfringens (strain SM101 / Type A)

Class: Fermentation

Sub-pathway: (S)-lactate from pyruvate
Step 1 of 1: L-lactate dehydrogenase, gene ldh (CPR_0102), UniProt Q0SWR1, EC 1.1.1.27
  (S)-lactate + NAD(+) = pyruvate + NADH + H(+) [RHEA:23444]
  Regulation: Allosterically activated by fructose 1,6-bisphosphate (FBP).
  Location: Cytoplasm
  Function: Catalyzes the conversion of lactate to pyruvate.
  Evidence for the pathway: by sequence model
